Cost of synthesizing carbon backbones for amino acid synthesis in an idealized hydrogenotrophic methanogen
ATP requirements for growth reveal the bioenergetic impact of mitochondrial symbiosis. William F. Martin, et al. Biochim Biophys Acta Bioenerg. 2025 Jun 23;1866(4). PMC7617979, F2

The ATP expense is given in boxed sepia numbers next to conversions. An arrow can indicate several enzymatic steps, width of arrows symbolizes flux amounts. Gray numbers next to arrows indicate the relative flux of carbon from 100 C2 units on acetyl-CoA to key intermediates in organisms that use the acetyl-CoA pathway for CO2 fixation as given by Fuchs [67]. The amino acid biosynthetic families are given in one letter code [108] and boxed. The figure is modified from [69]
